One subsystem of iRhto1108C (BioModels MODEL2408140001), a genome-scale metabolic model of an unnamed organism: 30 reactions and 30 genes.
The model assigns no subsystems; reactions are grouped by the KEGG pathway of their KEGG reaction, so a group may be only a fragment of its pathway.

reaction | equation | compartment | EC | gene rule | PMID
alanyl-tRNA synthetase | L-alanine + ATP + tRNA(Ala), cytoplasmic → Ala-tRNA(Ala) + AMP + diphosphate | cytoplasm | 6.1.1.7 | ALA1 | -
arginyl-tRNA synthetase | L-arginine + ATP + tRNA(Arg), cytoplasmic → AMP + Arg-tRNA(Arg) + diphosphate | cytoplasm | 6.1.1.19 | YDR341C | -
asparaginyl-tRNA synthetase, miotchondrial | L-asparagine + ATP + tRNA(Asn), cytoplasmic → AMP + Asn-tRNA(Asn) + diphosphate | cytoplasm | 6.1.1.22 | DED81 | -
asparaginyl-tRNA synthetase, miotchondrial | L-asparagine + ATP + tRNA(Asn), cytoplasmic → AMP + Asn-tRNA(Asn) + diphosphate | mitochondrion | 6.1.1.22 | SLM5 | -
Aspartyl-tRNA synthetase | L-aspartate + ATP + tRNA(Asp), cytoplasmic → AMP + Asp-tRNA(Asp) + diphosphate | cytoplasm | 6.1.1.12 | DPS1 | -
cysteinyl-tRNA synthetase | ATP + L-cysteine + tRNA(Cys), cytoplasmic → AMP + Cys-tRNA(Cys) + diphosphate | cytoplasm | 6.1.1.16 | YNL247W | -
glutaminyl-tRNA synthetase | ATP + L-glutamine + tRNA(Gln), cytoplasmic → AMP + Gln-tRNA(Gln) + diphosphate | cytoplasm | 6.1.1.18 | GLN4 | -
glutamyl-tRNA synthetase | ATP + L-glutamate + tRNA(Glu), cytoplasmic → AMP + Glu-tRNA(Glu) + diphosphate | cytoplasm | 6.1.1.17 | GUS1 | -
glutamyl-tRNA synthetase | ATP + L-glutamate + tRNA(Glu), cytoplasmic → AMP + Glu-tRNA(Glu) + diphosphate | mitochondrion | 6.1.1.17 | MSE1 | -
glycyl-tRNA synthetase | ATP + L-glycine + tRNA(Gly), cytoplasmic → AMP + Gly-tRNA(Gly) + diphosphate | cytoplasm | 6.1.1.14 | GRS1 | -
histidyl-tRNA synthetase | ATP + L-histidine + tRNA(His), cytoplasmic → AMP + His-tRNA(His) + diphosphate | cytoplasm | 6.1.1.21 | HTS1 | -
histidyl-tRNA synthetase | ATP + L-histidine + tRNA(His), cytoplasmic → AMP + His-tRNA(His) + diphosphate | mitochondrion | 6.1.1.21 | HTS1 | -
isoleucyl-tRNA synthetase | ATP + L-isoleucine + tRNA(Ile), cytoplasmic → AMP + Ile-tRNA(Ile) + diphosphate | cytoplasm | 6.1.1.5 | ILS1 | -
isoleucyl-tRNA synthetase | ATP + L-isoleucine + tRNA(Ile), cytoplasmic → AMP + Ile-tRNA(Ile) + diphosphate | mitochondrion | 6.1.1.5 | ISM1 | -
leucyl-tRNA synthetase | ATP + L-leucine + tRNA(Leu), cytoplasmic → AMP + Leu-tRNA(Leu) + diphosphate | cytoplasm | 6.1.1.4 | CDC60 | -
lysyl-tRNA synthetase | ATP + L-lysine + tRNA(Lys), cytoplasmic → AMP + Lys-tRNA(Lys) + diphosphate | cytoplasm | 6.1.1.6 | KRS1 | -
methionyl-tRNA synthetase | ATP + L-methionine + tRNA(Met), cytoplasmic → AMP + Met-tRNA(Met) + diphosphate | cytoplasm | 6.1.1.10 | MES1 | -
methionyl-tRNA synthetase | ATP + L-methionine + tRNA(Met), cytoplasmic → AMP + Met-tRNA(Met) + diphosphate | mitochondrion | 6.1.1.10 | MSM1 | -
methionyl-tRNA formyltransferase | 10-formyl-THF + Met-tRNA(Met) → fMet-tRNA(fMet) + H+ + THF | mitochondrion | 2.1.2.9 | FMT1 | -
phenylalanyl-tRNA synthetase | ATP + L-phenylalanine + tRNA(Phe), cytoplasmic → AMP + Phe-tRNA(Phe) + diphosphate | cytoplasm | 6.1.1.20 | FRS2 and FRS1 | -
phenylalanyl-tRNA synthetase | ATP + L-phenylalanine + tRNA(Phe), cytoplasmic → AMP + Phe-tRNA(Phe) + diphosphate | mitochondrion | 6.1.1.20 | MSF1 | -
prolyl-tRNA synthetase | ATP + L-proline + tRNA(Pro), cytoplasmic → AMP + H+ + diphosphate + Pro-tRNA(Pro) | cytoplasm | 6.1.1.15 | YHR020W | -
seryl-tRNA synthetase | ATP + L-serine + tRNA(Ser), cytoplasmic → AMP + diphosphate + Ser-tRNA(Ser) | cytoplasm | 6.1.1.11 | SES1 or (SES1 and DIA4) | -
threonyl-tRNA synthetase | ATP + L-threonine + tRNA(Thr), cytoplasmic → AMP + diphosphate + Thr-tRNA(Thr) | cytoplasm | 6.1.1.3 | THS1 | -
tryptophanyl-tRNA synthetase | ATP + tRNA(Trp), cytoplasmic + L-tryptophan → AMP + diphosphate + Trp-tRNA(Trp) | cytoplasm | 6.1.1.2 | WRS1 | -
tryptophanyl-tRNA synthetase | ATP + tRNA(Trp), cytoplasmic + L-tryptophan → AMP + diphosphate + Trp-tRNA(Trp) | mitochondrion | 6.1.1.2 | MSW1 | -
tyrosyl-tRNA synthetase | ATP + tRNA(Tyr), cytoplasmic + L-tyrosine → AMP + diphosphate + Tyr-tRNA(Tyr) | cytoplasm | 6.1.1.1 | TYS1 | -
tyrosyl-tRNA synthetase | ATP + tRNA(Tyr), cytoplasmic + L-tyrosine → AMP + diphosphate + Tyr-tRNA(Tyr) | mitochondrion | 6.1.1.1 | MSY1 | -
valyl-tRNA synthetase | ATP + tRNA(Val), cytoplasmic + L-valine → AMP + diphosphate + Val-tRNA(Val) | cytoplasm | 6.1.1.9 | VAS1 | -
valyl-tRNA synthetase | ATP + tRNA(Val), cytoplasmic + L-valine → AMP + diphosphate + Val-tRNA(Val) | mitochondrion | 6.1.1.9 | VAS1 | -

Genes: ALA1, YDR341C, DED81, SLM5, DPS1, YNL247W, GLN4, GUS1, MSE1, GRS1, HTS1, ILS1, ISM1, CDC60, KRS1, FMT1, MES1, MSM1, FRS2, FRS1, MSF1, YHR020W, SES1, DIA4, THS1, WRS1, MSW1, TYS1, MSY1, VAS1

Subsystem: Aminoacyl-tRNA biosynthesis